# fldA-uof-fur

Organism: Escherichia coli K-12 MG1655
Source: RegulonDB 14.5
Location: 710200-711465, reverse strand
Promoter sequences: the transcription start is the capital letter

Genes in order:
1. fldA (b0684): flavodoxin 1
2. uof (b4637): RyhB-regulated fur leader peptide
3. fur (b0683): DNA-binding transcriptional dual regulator Fur

Transcription units:
- uof, fur, from promoter uofp, start -104 from uof, sequence gccaatcaaaataattgctacaaatttgtaacttttgctgttgtacctgtacaatgtcccGgtgttcaagtggccttgccg; activated by OxyR, SoxS; repressed by RyhB; ends at a mapped terminator. Weak evidence, PMID 10419964, 2993806, 8387228.
- fldA, uof, fur, from promoter fldAp, start -56 from fldA, sequence tgtgcagtcctgctcgtttgctgattccgcaagactgcctgttctgctatgattgcctttAtccgtgggcaattttccacc; activated by SoxS; ends at a mapped terminator. Strong evidence, PMID 10419964.
- fur, from promoter furpb (sigma70), start -77 from fur, sequence tttattaacaatatttgccagggacttgtggttttcatttaggcgtggcaattctataatGatacgcattatctcaagagc; activated by CRP-cyclic-AMP; repressed by [2Fe-2S] cluster; ends at a mapped terminator. Weak evidence, PMID 2836193, 2993806, 8387228, 21272324.
- fur, from promoter furpa (sigma70), start -70 from fur, sequence acaatatttgccagggacttgtggttttcatttaggcgtggcaattctataatgatacgcAttatctcaagagcaaattct; activated by CRP-cyclic-AMP; repressed by [2Fe-2S] cluster; ends at a mapped terminator. Weak evidence, PMID 2836193, 2993806, 8387228, 21272324.
